Reaction catalysed:
- 4 malonyl-CoA + 4 H(+) = (3,5-dihydroxyphenyl)acetyl-CoA + 4 CO2 + 3 CoA + H2O
Rhea reactions: 4 malonyl-CoA + 4 H(+) = (3,5-dihydroxyphenyl)acetyl-CoA + 4 CO2 + 3 CoA + H2O (RHEA:44744)
Pathways recorded on its proteins:
- Antibiotic biosynthesis; vancomycin biosynthesis (2)
- Antibiotic biosynthesis (1)

Swiss-Prot proteins (3 in 3 organisms):
- Amycolatopsis balhimycina: dpgA (Q939X3)
- Amycolatopsis orientalis (Nocardia orientalis): dpgA (G4V4T4)
- Streptomyces toyocaensis: Q8KLK5

This is EC 2.3.1.246, 3,5-dihydroxyphenylacetyl-CoA synthase.
Class: Transferases (EC 2.-.-.-) > Acyltransferases (EC 2.3.-.-) > Transferring groups other than amino-acyl groups (EC 2.3.1.-)
Comments:
- The enzyme, characterized from the bacterium Amycolatopsis mediterranei, is involved in biosynthesis of the nonproteinogenic amino acid (S)-3,5-dihydroxyphenylglycine, a component of the vancomycin-type antibiotic balhimycin.
